One subsystem of Moore2023 - Gloeocapsopsis dulcis model  (BioModels MODEL2303050001), a genome-scale metabolic model of Gloeocapsopsis dulcis: 17 reactions.
The model assigns no subsystems; reactions are grouped by the KEGG pathway of their KEGG reaction, so a group may be only a fragment of its pathway.

1. solanesyl-diphosphate:4-hydroxybenzoate nonaprenyltransferase, EC 2.5.1.39
   4-Hydroxybenzoate + Solanesyl diphosphate -> PPi + H+ + Nonaprenyl-4-hydroxybenzoate  (cytosol)

2. L-Tyrosine:2-oxoglutarate aminotransferase, EC 2.6.1.57, 2.6.1.1, 2.6.1.9, 2.6.1.5
   2-Oxoglutarate + L-Tyrosine <-> L-Glutamate + p-hydroxyphenylpyruvate  (cytosol)

3. 4-Hydroxyphenylpyruvate:oxygen oxidoreductase (hydroxylating,decarboxylating), EC 1.13.11.27
   O2 + p-hydroxyphenylpyruvate -> CO2 + Homogentisate  (cytosol)

4. S-adenosyl-L-methionine:3-(all-trans-octaprenyl)benzene-1,2-diol 2-O-methyltransferase, EC 2.1.1.222
   2-Octaprenyl-6-hydroxyphenol + S-Adenosyl-L-methionine -> 2-Octaprenyl-6-methoxyphenol + S-Adenosyl-homocysteine + H+  (cytosol)

5. rxn03396, EC 1.14.13.-
   NADPH + O2 + 2-Octaprenyl-6-methoxyphenol -> H2O + NADP + H+ + 2-Octaprenyl-6-methoxy-1,4-benzoquinone  (cytosol)

6. rxn03397_c0, EC 2.1.1.201
   S-Adenosyl-L-methionine + 2-Octaprenyl-6-methoxy-1,4-benzoquinone -> S-Adenosyl-homocysteine + H+ + 2-Octaprenyl-3-methyl-6-methoxy-1,4-benzoquinone  (cytosol)

7. 2-Octaprenyl-3-methyl-6-methoxy-1,4-benzoquinone ,NADPH2:oxygen oxidoreductase, EC 1.14.13.-
   H+ + 2-Octaprenyl-3-methyl-6-methoxy-1,4-benzoquinone + NADPH + O2 -> H2O + 2-Octaprenyl-3-methyl-5-hydroxy-6-methoxy-1,4-benzoquinone + NADP  (cytosol)

8. 3-demethylubiquinone-9 3-o-methyltransferase, EC 2.1.1.64
   2-Octaprenyl-3-methyl-5-hydroxy-6-methoxy-1,4-benzoquinone + S-Adenosyl-L-methionine -> S-Adenosyl-homocysteine + Ubiquinone-8 + H+  (cytosol)

9. all-trans-octaprenyl-diphosphate:4-hydroxybenzoate 3-octaprenyltransferase, EC 2.5.1.-, 2.5.1.39
   4-Hydroxybenzoate + Farnesylfarnesylgeraniol -> PPi + H+ + 3-Octaprenyl-4-hydroxybenzoate  (cytosol)

10. 3-octaprenyl-4-hydroxybenzoate carboxy-lyase, EC 4.1.1.-
   H+ + 3-Octaprenyl-4-hydroxybenzoate -> CO2 + 2-Octaprenylphenol  (cytosol)

11. NADH dehydrogenase (menaquinone-8 & 0 protons), EC 1.6.5.3
   NADH + H+ + Menaquinone 8 -> NAD + Menaquinol 8  (cytosol)

12. Chorismate hydroxymutase, EC 5.4.4.2, 5.4.99.6
   Chorismate <-> Isochorismate  (cytosol)

13. 2-succinyl-5-enolpyruvyl-6-hydroxy-3-cyclohexene-1-carboxylate synthase, EC 2.2.1.9
   2-Oxoglutarate + H+ + Isochorismate -> CO2 + 2-Succinyl-5-enolpyruvyl-6-hydroxy-3-cyclohexene-1-carboxylate  (cytosol)

14. 2-succinyl-6-hydroxy-2,4-cyclohexadiene-1-carboxylate synthase, EC 4.2.99.20
   2-Succinyl-5-enolpyruvyl-6-hydroxy-3-cyclohexene-1-carboxylate -> Pyruvate + SHCHC  (cytosol)

15. (1R,6R)-6-hydroxy-2-succinylcyclohexa-2,4-diene-1-carboxylate hydrolyase (2-succinylbenzoate-forming), EC 4.2.1.113
   SHCHC -> H2O + Succinylbenzoate  (cytosol)

16. O-Succinylbenzoate:CoA ligase (AMP-forming), EC 6.2.1.26
   ATP + CoA + Succinylbenzoate -> PPi + AMP + H+ + Succinylbenzoyl-CoA  (cytosol)

17. 4-(2-carboxyphenyl)-4-oxobutanoyl-CoA dehydratase (cyclizing), EC 4.1.3.36
   H+ + Succinylbenzoyl-CoA -> H2O + 1,4-Dihydroxy-2-naphthoyl-CoA  (cytosol)

Subsystem: Ubiquinone and other terpenoid-quinone biosynthesis